MNXR170774: L-cysteine S-thiosulfotransferase

Reaction: 2 Fe(II)-[cytochrome c] (MNXM1090057) + S-sulfosulfanyl-L-cysteinyl-[SoxY protein] (MNXM1090857) = 2 Fe(III)-[cytochrome c] (MNXM1090881) + L-cysteinyl-[SoxY protein] (MNXM1090942) + thiosulfate (MNXM1094289)
Not balanced or not checked.
EC numbers: 2.8.5.2 (L-cysteine S-thiosulfotransferase)

The same reaction in each source database:
- Rhea 56720: L-cysteinyl-[SoxY protein] + thiosulfate + 2 Fe(III)-[cytochrome c] = S-sulfosulfanyl-L-cysteinyl-[SoxY protein] + 2 Fe(II)-[cytochrome c] + 2 H(+)
